Text mining of the figure suggests these Homo sapiens genes: RB1, RBL1, RBL2, TF, CDK4, CDK2, CDKN3, CCND1, CCND2, CCND3, CDK6, CCNE1, CCNE2

Caption: Pattern of pocket protein pathway gene alterations in metastatic human cancer. (A) The schematic in is modified to show how often (%) pocket protein pathway genes are genetically altered in pan-cancer genome wide DNA sequencing studies of metastatic solid cancers (; ) compared to primary tumors (TCGA pan-cancer). Here grey boxes indicate primary tumors while white boxes reflect data from metastatic tumors. The data from metastatic cancers does not include copy number changes, so the analysis is restricted to debilitating mutations. (B) As in A but focused on primary and metastatic prostate cancer. Data is from Abida et al. () and TCGA and calculated in cBioPortal ().
Paper: Retinoblastoma Protein Paralogs and Tumor Suppression. Mauricio Flores, et al. Front Genet. 2022;13:818719. PMC8971665, F4
Pathway figure: Retinoblastoma Protein Paralogs and Tumor Suppression
